Curated chemical-gene interactions, Comparative Toxicogenomics Database
Organism: Macaca fascicularis

Interactions in context:
- NAT1 protein results in increased metabolism of the compound (PMID 30358977)
- NAT2 protein results in increased metabolism of the compound (PMID 30358977)

Compound: Sulfamethazine (MeSH D013418)
